# beta-1,4-glucosyltransferase
KEGG ortholog K13660
Symbol: gumM
EC: 2.4.1.-

Pathways:
  Exopolysaccharide biosynthesis (map00543)

Functional classification:
  KEGG Orthology (KO) > Brite Hierarchies > Protein families: metabolism > Glycosyltransferases
  Glycosyltransferases > Polysaccharide > Bacterial polysaccharide (excluding LPS)

Cross-references:
  COG: COG1922
  CAZy: GT26

References:
  Vorholter FJ et al. The genome of Xanthomonas campestris pv. campestris B100 and its use for the reconstruction of metabolic pathways involved in xanthan biosynthesis. J Biotechnol 134:33-45 (2008) PMID:18304669
